TLR4/NFKB pathway mediating miR-625-5p and COL1A1 in IDD pathogenesis
TLR4/NF-κB axis signaling pathway-dependent up-regulation of miR-625-5p contributes to human intervertebral disc degeneration by targeting COL1A1 . Liqi Shen, et al. Am J Transl Res. 2019;11(3):1374-1388. PMC6456508, F8

Schematic model of the TLR4/NF-κB pathway mediating miR-625-5p and COL1A1 in IDD pathogenesis. The elevated level of serum LPS binds to TLR4 and activates its downstream signaling pathways including TRAF6-IKKs-NF-κB axis signaling. The activated NF-κB subunits translocate from the cytoplasm to the nucleus, and induce the transcription of pro-inflammatory cytokines. The secretion of mature pro-inflammatory cytokines up-regulates miR-625-5p, causing the down-regulation of COL1A1 and leading to the impairment of collagen. This disruption of collagen in AF results in the pathogenesis of IDD.

Possible Homo sapiens genes, matched automatically to the figure's text: TIRAP, BTK, MYD88, COL1A1, IL1B, IL6, TLR4
